Relations of Homo sapiens CYGB in Comparative Toxicogenomics Database, through Pathway Commons
Gene-to-gene relations here were derived automatically, often by joining two papers through a shared chemical. They need not mean that one gene acts on the other.

CYGB has its expression controlled by NOG [PMID 27188386].
CYGB has its state changed by ABCC1 [PMID 12018890, 23052202, 26598702]; AQP9 [PMID 15336539, 16968895, 19100828, 23563754, 25953102, 26598702]; CSF3 [PMID 22940758, 26598702]; SLC2A1 [PMID 17064664, 26598702].
CYGB is affected by (-)-epigallocatechin 3-gallate [PMID 20706672]; 2,2',5,5'-tetrachlorobiphenyl [PMID 36804509]; 2,3,7,8-tetrachlorodibenzodioxine [PMID 19933214, 20106945, 21632981, 28213091]; 5-aza-2'-deoxycytidine [PMID 25781201]; Arsenic Trioxide [PMID 26598702]; CH-223191 [PMID 25781201]; EUK-134 [PMID 25781201]; Glucose [PMID 32942007]; Licochalcone B [PMID 33647349]; Osajin [PMID 20706672]; Pomiferin [PMID 20706672]; Resveratrol [PMID 20706672]; Rosavin [PMID 20706672]; SB-202190 [PMID 25781201]; actinomycin D [PMID 25781201]; aflatoxin B1 [PMID 20106945, 21632981, 21641981, 33354967]; all-trans-retinoic acid [PMID 23724009]; alpha-naphthoflavone [PMID 25781201]; anthra[1,9-cd]pyrazol-6(2H)-one [PMID 25781201]; benzo[a]pyrene [PMID 20064835, 20106945, 21632981, 21871943, 22316170, 27901495 and 1 more]; bisphenol A [PMID 25181051, 27685785, 28721559, 30903817, 30951980, 31715268 and 2 more]; butan-1-ol [PMID 29432896]; cadmium sulfide [PMID 27866839]; cerium trichloride [PMID 28954213]; chlorogenic acid [PMID 20706672].
CYGB is affected by chloropicrin [PMID 26352163]; cisplatin [PMID 27392435]; cyclosporin A [PMID 25562108]; cyfluthrin [PMID 31330490]; dimethylarsinous acid [PMID 23487506]; dioxygen [PMID 35883890]; dorsomorphin [PMID 27188386]; doxorubicin [PMID 29803840]; ethanol [PMID 29432896]; ethyl methanesulfonate [PMID 23649840]; ethylparaben [PMID 37690743]; genistein [PMID 20706672]; isobutanol [PMID 29432896]; lead(0) [PMID 28903495]; nickel sulfate [PMID 22714537]; paracetamol [PMID 22230336, 29067470]; perfluorononanoic acid [PMID 32588087]; puerarin [PMID 20706672]; quercetin [PMID 21632981]; quinolin-8-ol [PMID 21632981]; sodium arsenite [PMID 28229933]; sunitinib [PMID 31533062]; tert-butyl hydroperoxide [PMID 27509014]; thapsigargin [PMID 22378314]; triclosan [PMID 30510588].
CYGB is affected by tunicamycin [PMID 22378314]; urethane [PMID 28818685]; valproic acid [PMID 21427059, 26272509, 27188386, 29154799].